Current models for divisome assembly and activation
FtsEX acts on FtsA to regulate divisome assembly and activity. Shishen Du, et al. Proc Natl Acad Sci U S A. 2016 Aug 23;113(34):E5052-E5061. PMC5003251, F1

Current models for divisome assembly and activation. In these models, the division proteins (Fts) are indicated with capital letters and some proteins are not depicted for simplicity. (A) The linear sequential divisome assembly pathway based on depletion studies. FtsZ polymers anchored to the membrane by FtsA and ZipA (not shown) coalesce into a Z ring at the future division site. The ABC transporter-like complex FtsEX localizes to the Z ring immediately. After roughly one-third of the cell cycle, the downstream division proteins FtsK, FtsQ, FtsL, FtsB, FtsW, FtsI, and FtsN are recruited to the Z ring sequentially. FtsQ, FtsB, and FtsL form a tight complex and are pictured as a complex. Similarly, FtsW and FtsI are pictured as a complex. The cytoplasmic (NFtsN) and essential (EFtsN) domains of FtsN are colored red and yellow, respectively. (B) Model for FtsN-triggered divisome activation adapted from ref. . In this model, the divisome is kept inactive by FtsA and FtsQLB before FtsN arrives at the Z ring. Interaction between NFtsN and FtsA switches FtsA to the on state and brings EFtsN to the divisome complex to derepress the FtsQLB complex. Together, these two activation signals converge to activate FtsI (indicated with a red star) to start septal PG synthesis.
